Apc (APC, WNT signaling pathway regulator)
Mus musculus, TRRUST v2

Content: regulatory links found by sentence-based text mining and checked by hand

Activated targets (2):
- Spp1 (secreted phosphoprotein 1): PMID 17565744
- Tcf4 (transcription factor 4): PMID 10489374

Repressed targets (2):
- Myc (Myc proto-oncogene, bHLH transcription factor): PMID 10229202, 16510874
- Trp53 (transformation related protein 53): PMID 18533991

Targets, direction not stated (1):
- Ctnnb1 (catenin beta 1): PMID 15327768
